EC 2.7.1.149: 1-phosphatidylinositol-5-phosphate 4-kinase

Other names: type II PIP kinase
Class: Transferases (EC 2.-.-.-) > Transferring phosphorus-containing groups (EC 2.7.-.-) > Phosphotransferases with an alcohol group as acceptor (EC 2.7.1.-)
Reaction catalysed:
- a 1,2-diacyl-sn-glycero-3-phospho-(1D-myo-inositol-5-phosphate) + ATP = a 1,2-diacyl-sn-glycero-3-phospho-(1D-myo-inositol-4,5-bisphosphate) + ADP + H(+)
Rhea reactions: a 1,2-diacyl-sn-glycero-3-phospho-(1D-myo-inositol-5-phosphate) + ATP = a 1,2-diacyl-sn-glycero-3-phospho-(1D-myo-inositol-4,5-bisphosphate) + ADP + H(+) (RHEA:12280)

Swiss-Prot proteins (16 in 10 organisms):
- Bos taurus (Bovine): PIP4K2C (Q0P5F7)
- Danio rerio (Zebrafish) (Brachydanio rerio): pip4k2c (Q6IQE1)
- Gallus gallus (Chicken): PIP4K2A (Q5F356)
- Homo sapiens (Human): PIP4K2A (P48426), PIP4K2B (P78356), PIP4K2C (Q8TBX8)
- Mus musculus (Mouse): Pip4k2a (O70172), Pip4k2b (Q80XI4), Pip4k2c (Q91XU3)
- Pongo abelii (Sumatran orangutan) (Pongo pygmaeus abelii): PIP4K2C (Q5R488)
- Rattus norvegicus (Rat): Pip4k2a (Q9R0I8), Pip4k2b (O88377), Pip4k2c (O88370)
- Sus scrofa (Pig): PIP4K2A (O13010)
- Xenopus laevis (African clawed frog): pip4k2c (Q5PQ01)
- Xenopus tropicalis (Western clawed frog) (Silurana tropicalis): pip4k2c (Q6GL14)
